EC 2.7.1.32: choline kinase (BRENDA) (part 1 of 7)
Reaction: ATP + choline = ADP + phosphocholine
Class: Transferases > Transferring phosphorus-containing groups > Phosphotransferases with an alcohol group as acceptor
Synonyms: ATP/choline phosphotransferase, ATP:choline phosphotransferase, CHETK-alpha, CHK, chk-alpha, Chka, CHKA2, ChKalpha, ChoK, ChoK alpha, ChoKalpha, CHOKalpha1, ChoKalpha2, ChoKbeta1, choline kinase, choline kinase alpa, choline kinase alpha, choline kinase alpha1, choline kinase alpha2, choline kinase beta, choline kinase beta1, choline kinase isoform alpha2, choline kinase-alpha, choline phosphokinase, choline-ethanolamine kinase, choline/ethanolamine kinase, choline/ethanolamine kinase 2, CK, CK-alpha, CK-alpha1, CK-alpha1/beta, CK-alpha2, CK-beta, CKA-2, CKalpha, CKalpha1, CKalpha2, ckb, CKbeta, CKbeta1, CKI1, CKI1-encoded choline kinase, CKII, EtnK, kinase, choline (phosphorylating), LicA, More, PfCK, putative choline kinase, TbC/EK2
BRENDA pathways: phosphatidylethanolamine bioynthesis
KEGG pathways: Glycerophospholipid metabolism
MetaCyc pathways: cell-surface glycoconjugate-linked phosphocholine biosynthesis; choline biosynthesis I; phosphatidylcholine biosynthesis I; phosphatidylethanolamine biosynthesis II; plasmalogen biosynthesis I (aerobic); type IV lipoteichoic acid biosynthesis (S. pneumoniae)

Protein in Homo sapiens: studied in [Hosaka 1992, Hernandez-Alcoceba 1999, Ishidate 1997, Aoyama 2004, Al-Saeedi 2007, Glunde 2005, Milanese 2006, Janardhan 2006, Campos 2006, Conejo-Garcia 2005, Rodriguez-Gonzalez 2005, Mori 2007, Ramirez de Molina 2008, Ross 2008, Chua 2009, Nimmagadda 2009, Yalcin 2009, Gruber 2012, Bansal 2012, Trousil 2013]; CHKB (Q9Y259) [Rodriguez-Gonzalez 2003, Chang 2016]; CHKA (P35790) [Malito 2006, Srivani 2009, Hudson 2013, Miyake 2012, Li 2014, Schiaffino-Ortega 2013, Rubio-Ruiz 2014, Zech 2016a, Mori 2013, Schiaffino-Ortega 2016, Kall 2018, Kall 2019]; commentary [Glunde 2008]; association between gene expression and survival in patients with non-small-cell lung cancer [Ramirez de Molina 2007]; CHKA (P35790), CHKB (Q9Y259) [Gallego-Ortega 2009]; CHKA (P35790) (choline kinase alpha isoform) [Rubio-Ruiz 2012]; CHKA (P35790), CHKB (Q9Y259) (CHKA (P35790): subunit CKalpha; CHKB (Q9Y259): subunit CKbetha) [Hong 2010]; Chka (O54804) [Zech 2016b, Rubio-Ruiz 2017]
Reaction and mechanism in Homo sapiens: ATP + choline = ADP + phosphocholine (reaction mechanism of choline kinase alpha, overview) [Kall 2019]
Natural substrates and products in Homo sapiens: ATP + choline -> ADP + O-phosphocholine (initial enzyme of the CDP-choline pathway and the CDP-ethanolamine pathway) [Ishidate 1997]; ATP + choline -> ADP + O-phosphocholine (choline pathway or CDP-ethanolamine pathway is so-called Kennedy pathway) [Ishidate 1997]; ATP + choline -> ADP + O-phosphocholine (initial step of the Kennedy pathway, that yields phosphatidylcholine as final product, involved in mitogenic signaling transduction, the product O-phosphocholine serves as second messenger and is essential for cell growth, enzyme plays a role in tumor generation) [Rodriguez-Gonzalez 2003]; ATP + choline -> ADP + O-phosphocholine (initial step of the CDP-choline pathway, that yields phosphatidylcholine as final product, involved in mitogenic signaling transduction, possible role in carcinogenesis) [Aoyama 2004]; choline + ATP -> phosphocholine + ADP [Al-Saeedi 2007, Ramirez de Molina 2007]; microarray analysis detected changes in the expression of 33 proliferation-related genes with Chk down-regulation [Mori 2007]; ATP + choline -> ADP + phosphocholine [Li 2014, Schiaffino-Ortega 2013, Rubio-Ruiz 2014, Zech 2016a, Trousil 2013, Mori 2013, Chang 2016, Schiaffino-Ortega 2016, Kall 2018, Zech 2016b, Rubio-Ruiz 2017, Kall 2019]
Substrates and products in Homo sapiens: ATP + choline -> ADP + O-phosphocholine [Hosaka 1992, Hernandez-Alcoceba 1999, Rodriguez-Gonzalez 2003, Aoyama 2004, Glunde 2005, Milanese 2006, Janardhan 2006, Campos 2006, Conejo-Garcia 2005, Rodriguez-Gonzalez 2005, Malito 2006]; specificity overview [Ishidate 1997]; ATP + choline -> ADP + phosphocholine [Al-Saeedi 2007, Hudson 2013, Rubio-Ruiz 2012, Gruber 2012, Hong 2010, Bansal 2012, Miyake 2012]; choline + ATP -> phosphocholine + ADP [Gallego-Ortega 2009]; ethanolamine + ATP -> phosphoethanolamine + ADP [Gallego-Ortega 2009]; ATP + choline -> ADP + phosphocholine (transfer of the gamma-phosphoryl group of ATP) [Kall 2019]; usage of a coupled assay method with pyruvate kinase, and lactate dehydrogenase, at pH 7.5 and 37°C [Kall 2019]
Cofactors in Homo sapiens: ATP [Al-Saeedi 2007, Glunde 2005, Milanese 2006, Janardhan 2006, Campos 2006, Conejo-Garcia 2005, Rodriguez-Gonzalez 2005, Malito 2006, Ramirez de Molina 2008, Ramirez de Molina 2007]
Metals and ions in Homo sapiens: Mg2+ (required) [Rodriguez-Gonzalez 2003, Aoyama 2004, Janardhan 2006, Hong 2010, Schiaffino-Ortega 2016, Kall 2018, Zech 2016b, Rubio-Ruiz 2017, Kall 2019]; Mg2+ [Al-Saeedi 2007]; Ca2+ (required) [Janardhan 2006]
Activators (+) in Homo sapiens: activation of choline kinase is essential for building membranes, cell growth, cell proliferationand for rebuilding phospholipids that are degraded in the process of signal transductiony [Al-Saeedi 2007]; ChoKalpha mRNA levels are increased in tumour cell lines in terms of their corresponding normal human primary BEC. ChoKalpha is overexpressed with a consequent increase in phosphorylcholine production in lung-cancer cells. [Ramirez de Molina 2007]; c-Src (isoform CHKA2 total cellular activity and protein levels are regulated by c-Src) [Miyake 2012]; epidermal growth factor receptor (isoform CHKA2 total cellular activity and protein levels are regulated by epidermal growth factor receptor. In the presence of co-transfected epidermal growth factor receptor, the activity of wild type isoform CHKA2 is increased 2.5 fold) [Miyake 2012]
Inhibitors (-) in Homo sapiens: 5,5'-dithiobis(2-nitrobenzoic acid) [Rodriguez-Gonzalez 2003]; adenosine (competitive with MgATP2-) [Rodriguez-Gonzalez 2003]; Choline analogues (several compounds tested and found to be inhibitory) [Rodriguez-Gonzalez 2003]; hemicholinium (HC-3) [Rodriguez-Gonzalez 2003]; KF [Rodriguez-Gonzalez 2003]; N-ethylmaleimide [Rodriguez-Gonzalez 2003]; stearoyl-CoA [Rodriguez-Gonzalez 2003]; Ca2+ [Milanese 2006]; hemicholinium-3 [Milanese 2006, Campos 2006, Conejo-Garcia 2005, Rubio-Ruiz 2012, Rubio-Ruiz 2014, Zech 2016a, Chang 2016]; 4'-bispyridyl-5,5'-perfluoroalkyl-2,2'-bisoxazol [Janardhan 2006]; 5'-dithio-bis-(2-nitrobenzoic acid) (modest inhibitory activity) [Janardhan 2006]; choline [Janardhan 2006]; cyclophane [Janardhan 2006]; hemicholinium [Janardhan 2006, Malito 2006]; hemicholinium-3 (weak inhibitor, IC50: 0.057 mM) [Janardhan 2006]; N-ethylmaleimide (modest inhibitory activity) [Janardhan 2006]; N-[2-bromocinnamyl(amino)ethyl]-5-isoquinoline sulfonamide [Janardhan 2006]; piperazine (modest inhibitory activity) [Janardhan 2006]; purinyl-6-histamine (modest inhibitory activity) [Janardhan 2006]; Quinacrine (indirect inhibitor) [Janardhan 2006]; 1,1'-(benzene-1,3-diyldimethanediyl)bis(4-piperidin-1-ylpyridinium) dibromide (IC50: 0.0528 mM) [Campos 2006]; 1,1'-(benzene-1,3-diyldimethanediyl)bis(4-pyrrolidin-1-ylpyridinium) dibromide (IC50: 0.0842 mM) [Campos 2006]; 1,1'-(benzene-1,3-diyldimethanediyl)bis(4-[[(3,5-dichlorophenyl)amino]methyl]pyridinium) dibromide (IC50: 0.0084 mM) [Campos 2006]; 1,1'-(benzene-1,3-diyldimethanediyl)bis(4-[[(4-chlorophenyl)amino]methyl]pyridinium) dibromide (IC50: 0.0072 mM) [Campos 2006]; 1,1'-(benzene-1,3-diyldimethanediyl)bis[4-[(phenylamino)methyl]pyridinium] dibromide (IC50: 0.0375 mM) [Campos 2006]; 1,1'-(benzene-1,4-diyldimethanediyl)bis(4-piperidin-1-ylpyridinium) dibromide (IC50: 0.0377 mM) [Campos 2006]; 1,1'-(benzene-1,4-diyldimethanediyl)bis(4-pyrrolidin-1-ylpyridinium) dibromide (IC50: 0.024 mM) [Campos 2006]; 1,1'-(benzene-1,4-diyldimethanediyl)bis(4-[[(3,5-dichlorophenyl)amino]methyl]pyridinium) dibromide (IC50: 0.0097 mM) [Campos 2006]; 1,1'-(benzene-1,4-diyldimethanediyl)bis(4-[[(4-chlorophenyl)amino]methyl]pyridinium) dibromide (IC50: 0.0029 mM) [Campos 2006]; 1,1'-(benzene-1,4-diyldimethanediyl)bis[4-[(phenylamino)methyl]pyridinium] dibromide (IC50: 0.015 mM) [Campos 2006]; 1,1'-(biphenyl-3,3'-diyldimethanediyl)bis(4-amino-3-methylquinolinium) dibromide (IC50: 0.0119 mM) [Campos 2006]
Inhibitors (-) in Homo sapiens: 1,1'-(biphenyl-3,3'-diyldimethanediyl)bis(4-amino-7-chloroquinolinium) dibromide (IC50: 0.0206 mM) [Campos 2006]; 1,1'-(biphenyl-3,3'-diyldimethanediyl)bis(4-aminoquinolinium) dibromide (IC50: 0.0012 mM) [Campos 2006]; 1,1'-(biphenyl-3,3'-diyldimethanediyl)bis(4-azepan-1-ylquinolinium) dibromide (IC50: 0.0005 mM) [Campos 2006]; 1,1'-(biphenyl-3,3'-diyldimethanediyl)bis(4-piperidin-1-ylpyridinium) dibromide (IC50: 0.0019 mM) [Campos 2006]; 1,1'-(biphenyl-3,3'-diyldimethanediyl)bis(4-pyrrolidin-1-ylpyridinium) dibromide (IC50: 0.0058 mM) [Campos 2006]; 1,1'-(biphenyl-3,3'-diyldimethanediyl)bis(4-[[(3,5-dichlorophenyl)amino]methyl]pyridinium) dibromide (IC50: 0.0026 mM) [Campos 2006]; 1,1'-(biphenyl-3,3'-diyldimethanediyl)bis(4-[[(4-chlorophenyl)amino]methyl]pyridinium) dibromide (IC50: 0.0015 mM) [Campos 2006]; 1,1'-(biphenyl-3,3'-diyldimethanediyl)bis(4-[[(4-chlorophenyl)amino]methyl]quinolinium) dibromide (IC50: 0.0021 mM) [Campos 2006]; 1,1'-(biphenyl-3,3'-diyldimethanediyl)bis(7-amino-4-[[(4-chlorophenyl)amino]methyl]-8-methylquinolinium) dibromide (IC50: 0.147 mM) [Campos 2006]; 1,1'-(biphenyl-3,3'-diyldimethanediyl)bis(7-chloro-4-pyrrolidin-1-ylquinolinium) dibromide (IC50: 0.0012 mM) [Campos 2006]; 1,1'-(biphenyl-3,3'-diyldimethanediyl)bis(7-chloro-4-[[(4-chlorophenyl)amino]methyl]quinolinium) dibromide (IC50: 0.0057 mM) [Campos 2006]; 1,1'-(biphenyl-3,3'-diyldimethanediyl)bis[4-(dimethylamino)quinolinium] dibromide (IC50: 0.0044 mM) [Campos 2006]; 1,1'-(biphenyl-3,3'-diyldimethanediyl)bis[4-(phenylamino)quinolinium] dibromide (IC50: 0.0013 mM) [Campos 2006]; 1,1'-(biphenyl-3,3'-diyldimethanediyl)bis[4-[(phenylamino)methyl]pyridinium] dibromide (IC50: 0.00043 mM) [Campos 2006]; 1,1'-(biphenyl-3,3'-diyldimethanediyl)bis[4-[(phenylamino)methyl]quinolinium] dibromide (IC50: 0.0004 mM) [Campos 2006]; 1,1'-(biphenyl-3,3'-diyldimethanediyl)bis[7-amino-8-methyl-4-[(phenylamino)methyl]quinolinium] dibromide (IC50: 0.0568 mM) [Campos 2006]; 1,1'-(biphenyl-3,3'-diyldimethanediyl)bis[7-chloro-4-(dimethylamino)quinolinium] dibromide (IC50: 0.0096 mM) [Campos 2006]; 1,1'-(biphenyl-3,3'-diyldimethanediyl)bis[7-chloro-4-[(phenylamino)methyl]quinolinium] dibromide (IC50: 0.0031 mM) [Campos 2006]; 1,1'-(biphenyl-4,4'-diyldimethanediyl)bis(4-amino-3-methylquinolinium) dibromide (IC50: above 0.2 mM) [Campos 2006]; 1,1'-(biphenyl-4,4'-diyldimethanediyl)bis(4-amino-7-chloroquinolinium) dibromide (IC50: 0.0633 mM) [Campos 2006]; 1,1'-(biphenyl-4,4'-diyldimethanediyl)bis(4-aminoquinolinium) dibromide (IC50: 0.0811 mM) [Campos 2006]
Inhibitors (-) in Homo sapiens: 1,1'-(biphenyl-4,4'-diyldimethanediyl)bis(4-azepan-1-ylquinolinium) dibromide (IC50: 0.0022 mM) [Campos 2006]; 1,1'-(biphenyl-4,4'-diyldimethanediyl)bis(4-piperidin-1-ylpyridinium) dibromide (IC50: 0.0088 mM) [Campos 2006]; 1,1'-(biphenyl-4,4'-diyldimethanediyl)bis(4-pyrrolidin-1-ylpyridinium) dibromide (IC50: 0.0111 mM) [Campos 2006]; 1,1'-(biphenyl-4,4'-diyldimethanediyl)bis(4-[[(3,5-dichlorophenyl)amino]methyl]pyridinium) dibromide (IC50: 0.0034 mM) [Campos 2006]; 1,1'-(biphenyl-4,4'-diyldimethanediyl)bis(4-[[(4-chlorophenyl)amino]methyl]pyridinium) dibromide (IC50: 0.0018 mM) [Campos 2006]; 1,1'-(biphenyl-4,4'-diyldimethanediyl)bis(4-[[(4-chlorophenyl)amino]methyl]quinolinium) dibromide (IC50: 0.002 mM) [Campos 2006]; 1,1'-(biphenyl-4,4'-diyldimethanediyl)bis(7-amino-4-[[(4-chlorophenyl)amino]methyl]-8-methylquinolinium) dibromide (IC50: 0.0461 mM) [Campos 2006]; 1,1'-(biphenyl-4,4'-diyldimethanediyl)bis(7-chloro-4-pyrrolidin-1-ylquinolinium) dibromide (IC50: 0.0198 mM) [Campos 2006]; 1,1'-(biphenyl-4,4'-diyldimethanediyl)bis(7-chloro-4-[[(4-chlorophenyl)amino]methyl]quinolinium) dibromide (IC50: 0.0114 mM) [Campos 2006]; 1,1'-(biphenyl-4,4'-diyldimethanediyl)bis[4-(dimethylamino)quinolinium] dibromide (IC50: 0.0397 mM) [Campos 2006]; 1,1'-(biphenyl-4,4'-diyldimethanediyl)bis[4-(phenylamino)quinolinium] dibromide (IC50: 0.0178 mM) [Campos 2006]; 1,1'-(biphenyl-4,4'-diyldimethanediyl)bis[4-[(phenylamino)methyl]pyridinium] dibromide (IC50: 0.0043 mM) [Campos 2006]; 1,1'-(biphenyl-4,4'-diyldimethanediyl)bis[4-[(phenylamino)methyl]quinolinium] dibromide (IC50: 0.003 mM) [Campos 2006]; 1,1'-(biphenyl-4,4'-diyldimethanediyl)bis[7-amino-8-methyl-4-[(phenylamino)methyl]quinolinium] dibromide (IC50: 0.0961 mM) [Campos 2006]; 1,1'-(biphenyl-4,4'-diyldimethanediyl)bis[7-chloro-4-(dimethylamino)quinolinium] dibromide (IC50: 0.0206 mM) [Campos 2006]; 1,1'-(biphenyl-4,4'-diyldimethanediyl)bis[7-chloro-4-[(phenylamino)methyl]quinolinium] dibromide (IC50: 0.0114 mM) [Campos 2006]; 1,1'-[(1S,2S)-cyclopropane-1,2-diyldiethane-2,1-diyl]bis(4-piperidin-1-ylpyridinium) dibromide (IC50: 0.098 mM) [Campos 2006]; 1,1'-[(1S,2S)-cyclopropane-1,2-diyldiethane-2,1-diyl]bis(4-pyrrolidin-1-ylpyridinium) dibromide (IC50: above 0.1 mM) [Campos 2006]; 1,1'-[(1S,2S)-cyclopropane-1,2-diyldiethane-2,1-diyl]bis(4-[[(3,5-dichlorophenyl)amino]methyl]pyridinium) dibromide (IC50: 0.0482 mM; IC50: above 0.1 mM) [Campos 2006]; 1,1'-[(1S,2S)-cyclopropane-1,2-diyldiethane-2,1-diyl]bis[4-[(phenylamino)methyl]pyridinium] dibromide (IC50: above 0.1 mM) [Campos 2006]
Inhibitors (-) in Homo sapiens: 1,1'-[ethane-1,2-diylbis(benzene-4,1-diylmethanediyl)]bis(4-amino-7-chloroquinolinium) dibromide (IC50: above 0.2 mM) [Campos 2006]; 1,1'-[ethane-1,2-diylbis(benzene-4,1-diylmethanediyl)]bis(4-aminoquinolinium) dibromide (IC50: 0.08 mM) [Campos 2006]; 1,1'-[ethane-1,2-diylbis(benzene-4,1-diylmethanediyl)]bis(4-azepan-1-ylquinolinium) dibromide (IC50: 0.006 mM) [Campos 2006]; 1,1'-[ethane-1,2-diylbis(benzene-4,1-diylmethanediyl)]bis(4-[[(4-chlorophenyl)amino]methyl]quinolinium) dibromide (IC50: 0.0048 mM) [Campos 2006]; 1,1'-[ethane-1,2-diylbis(benzene-4,1-diylmethanediyl)]bis(7-amino-4-[[(4-chlorophenyl)amino]methyl]-8-methylquinolinium) dibromide (IC50: 0.0575 mM) [Campos 2006]; 1,1'-[ethane-1,2-diylbis(benzene-4,1-diylmethanediyl)]bis(7-chloro-4-pyrrolidin-1-ylquinolinium) dibromide (IC50: 0.001 mM) [Campos 2006]; 1,1'-[ethane-1,2-diylbis(benzene-4,1-diylmethanediyl)]bis(7-chloro-4-[[(4-chlorophenyl)amino]methyl]quinolinium) dibromide (IC50: 0.0057 mM) [Campos 2006]; 1,1'-[ethane-1,2-diylbis(benzene-4,1-diylmethanediyl)]bis[4-(dimethylamino)quinolinium] dibromide (IC50: 0.0102 mM) [Campos 2006]; 1,1'-[ethane-1,2-diylbis(benzene-4,1-diylmethanediyl)]bis[4-(phenylamino)quinolinium] dibromide (IC50: 0.0023 mM) [Campos 2006]; 1,1'-[ethane-1,2-diylbis(benzene-4,1-diylmethanediyl)]bis[4-[(phenylamino)methyl]quinolinium] dibromide (IC50: 0.0014 mM) [Campos 2006]; 1,1'-[ethane-1,2-diylbis(benzene-4,1-diylmethanediyl)]bis[7-amino-8-methyl-4-[(phenylamino)methyl]quinolinium] dibromide (IC50: 0.133 mM) [Campos 2006]; 1,1'-[ethane-1,2-diylbis(benzene-4,1-diylmethanediyl)]bis[7-chloro-4-(dimethylamino)quinolinium] dibromide (IC50: 0.009 mM) [Campos 2006]; 1,1'-[ethane-1,2-diylbis(benzene-4,1-diylmethanediyl)]bis[7-chloro-4-[(phenylamino)methyl]quinolinium] dibromide (IC50: 0.0035 mM) [Campos 2006]; 12,19-diaza-1,8-diazoniapentacyclo[18.2.2.23,6.28,11.214,17]triaconta-1(22),3,5,8,10,14,16,20,23,25,27,29-dodecaene dibromide (IC50: 0.0132 mM) [Campos 2006, Conejo-Garcia 2005]; 12,21-diaza-1,8-diazoniapentacyclo[20.2.2.23,6.28,11.014,19]triaconta-1(24),3,5,8,10,14,16,18,22,25,27,29-dodecaene dibromide (IC50: 0.0021 mM) [Campos 2006, Conejo-Garcia 2005]; 14,21-diaza-1,10-diazoniapentacyclo[20.2.2.210,13.216,19.03,8]triaconta-1(24),3,5,7,10,12,16,18,22,25,27,29-dodecaene dibromide (IC50: 0.0003 mM) [Campos 2006]; 4-chloro-N-methylanilino (IC50: 0.0014 mM) [Campos 2006]; 5,10,11,16,17,22-hexahydro-6,9:18,21-diethenodibenzo[g,p][1,5,10,14]tetraazacyclooctadecine-6,21-diium dibromide (IC50: 0.0248 mM) [Campos 2006, Conejo-Garcia 2005]
Inhibitors (-) in Homo sapiens: 14,21-diaza-1,10-diazoniapentacyclo[20.2.2.210,13.216,19.03,8]triaconta-1(24),3,5,7,10,12,16,18,22,25,27,29-dodecaene dibromide (IC50: 0.0003 mM, most potent inhibitor) [Conejo-Garcia 2005]; MN58b (specific inhibitor, IC50: 0.0005-0.072 mM depending on cell type) [Rodriguez-Gonzalez 2005]; 5-fluorouracil (Investigation of the effect of combining transient siRNA-chk transfection with the anticancer drug 5-fluorouracil on cell viability and proliferation. Choline kinase down-regulation with 5-fluorouracil treatment increased cell kill in cancer cells.) [Mori 2007]; MN58b (specific for choline kinase) [Ramirez de Molina 2007]; 1,1',1''-(benzene-1,3,5-triylmethylene)tris[(4-dimethylamino)pyridinium] tribromide [Srivani 2009]; 1,1',1''-(benzene-1,3,5-triylmethylene)tris[4-(3,5-dichloro-N-methylanilino)pyridinium] tribromide [Srivani 2009]; 1,1',1''-(benzene-1,3,5-triylmethylene)tris[4-(4-chloro-N-methylanilino)pyridinium] tribromide [Srivani 2009]; 1,1',1''-(benzene-1,3,5-triylmethylene)tris[4-(N-methylanilino)pyridinium] tribromide [Srivani 2009]; 1,1',1''-(benzene-1,3,5-triylmethylene)tris[4-(piperidino)pyridinium] tribromide [Srivani 2009]; 1,1',1''-(benzene-1,3,5-triylmethylene)tris[4-(pyrrolidino)pyridinium] tribromide [Srivani 2009]; 1,1'-(benzene-1,3-diylmethylene)bis[(4-dimethylamino)pyridinium] dibromide [Srivani 2009]; 1,1'-(benzene-1,3-diylmethylene)bis[4-(N-methylanilino)pyridinium] dibromide [Srivani 2009]; 1,1'-(benzene-1,3-diylmethylene)bis[4-(piperidino)pyridinium] dibromide [Srivani 2009]; 1,1'-(benzene-1,3-diylmethylene)bis[4-(pyrrolidino)pyridinium] dibromide [Srivani 2009]; 1,1'-(ethane-1,2-diyldibenzene-4,1-diyl)bis(4-aminoquinolinium) [Srivani 2009]; 1,1'-(ethane-1,2-diyldibenzene-4,1-diyl)bis(4-azepan-1-ylquinolinium) [Srivani 2009]; 1,1'-(ethane-1,2-diyldibenzene-4,1-diyl)bis[4-(dimethylamino)quinolinium] [Srivani 2009]; 1,1'-(ethane-1,2-diyldibenzene-4,1-diyl)bis[4-(phenylamino)quinolinium] [Srivani 2009]; 1,1'-(ethane-1,2-diyldibenzene-4,1-diyl)bis[4-[(4-chlorophenyl)(methyl)amino]quinolinium] [Srivani 2009]; 1,1'-(ethane-1,2-diyldibenzene-4,1-diyl)bis[4-[methyl(phenyl)amino]quinolinium] [Srivani 2009]; 1,1'-(ethane-1,2-diyldibenzene-4,1-diyl)bis[7-amino-4-[(4-chlorophenyl)(methyl)amino]-8-methylquinolinium] [Srivani 2009]; 1,1'-(ethane-1,2-diyldibenzene-4,1-diyl)bis[7-amino-8-methyl-4-[methyl(phenyl)amino]quinolinium] [Srivani 2009]; 1,1'-(ethane-1,2-diyldibenzene-4,1-diyl)bis[7-chloro-4-(dimethylamino)quinolinium] [Srivani 2009]
Inhibitors (-) in Homo sapiens: 1,1'-(ethane-1,2-diyldibenzene-4,1-diyl)bis[7-chloro-4-[(4-chlorophenyl)(methyl)amino]quinolinium] [Srivani 2009]; 1,1'-(ethane-1,2-diyldibenzene-4,1-diyl)bis[7-chloro-4-[methyl(phenyl)amino]quinolinium] [Srivani 2009]; 1,1'-biphenyl-3,3'-diylbis(4-amino-3-methylquinolinium) [Srivani 2009]; 1,1'-biphenyl-3,3'-diylbis(4-amino-7-chloroquinolinium) [Srivani 2009]; 1,1'-biphenyl-3,3'-diylbis(4-aminoquinolinium) [Srivani 2009]; 1,1'-biphenyl-3,3'-diylbis(4-azepan-1-ylquinolinium) [Srivani 2009]; 1,1'-biphenyl-3,3'-diylbis(7-chloro-4-pyrrolidin-1-ylquinolinium) [Srivani 2009]; 1,1'-biphenyl-3,3'-diylbis[4-(dimethylamino)quinolinium] [Srivani 2009]; 1,1'-biphenyl-3,3'-diylbis[4-(phenylamino)quinolinium] [Srivani 2009]; 1,1'-biphenyl-3,3'-diylbis[4-[(4-chlorophenyl)(methyl)amino]quinolinium] [Srivani 2009]; 1,1'-biphenyl-3,3'-diylbis[4-[methyl(phenyl)amino]quinolinium] [Srivani 2009]; 1,1'-biphenyl-3,3'-diylbis[7-amino-4-[(4-chlorophenyl)(methyl)amino]-8-methylquinolinium] [Srivani 2009]; 1,1'-biphenyl-3,3'-diylbis[7-amino-8-methyl-4-[methyl(phenyl)amino]quinolinium] [Srivani 2009]; 1,1'-biphenyl-3,3'-diylbis[7-chloro-4-(dimethylamino)quinolinium] [Srivani 2009]; 1,1'-biphenyl-3,3'-diylbis[7-chloro-4-[(4-chlorophenyl)(methyl)amino]quinolinium] [Srivani 2009]; 1,1'-biphenyl-3,3'-diylbis[7-chloro-4-[methyl(phenyl)amino]quinolinium] [Srivani 2009]; 1,1'-biphenyl-4,4'-diylbis(4-amino-7-chloroquinolinium) [Srivani 2009]; 1,1'-biphenyl-4,4'-diylbis(4-aminoquinolinium) [Srivani 2009]; 1,1'-biphenyl-4,4'-diylbis(4-azepan-1-ylquinolinium) [Srivani 2009]; 1,1'-biphenyl-4,4'-diylbis(7-chloro-4-pyrrolidin-1-ylquinolinium) [Srivani 2009]; 1,1'-biphenyl-4,4'-diylbis[4-(dimethylamino)quinolinium] [Srivani 2009]; 1,1'-biphenyl-4,4'-diylbis[4-(phenylamino)quinolinium] [Srivani 2009]; 1,1'-biphenyl-4,4'-diylbis[4-[(4-chlorophenyl)(methyl)amino]quinolinium] [Srivani 2009]; 1,1'-biphenyl-4,4'-diylbis[4-[methyl(phenyl)amino]quinolinium] [Srivani 2009]; 1,1'-biphenyl-4,4'-diylbis[7-amino-4-[(4-chlorophenyl)(methyl)amino]-8-methylquinolinium] [Srivani 2009]; 1,1'-biphenyl-4,4'-diylbis[7-amino-8-methyl-4-[methyl(phenyl)amino]quinolinium] [Srivani 2009]; 1,1'-biphenyl-4,4'-diylbis[7-chloro-4-(dimethylamino)quinolinium] [Srivani 2009]; 1,1'-biphenyl-4,4'-diylbis[7-chloro-4-[(4-chlorophenyl)(methyl)amino]quinolinium] [Srivani 2009]; 1,1'-biphenyl-4,4'-diylbis[7-chloro-4-[methyl(phenyl)amino]quinolinium] [Srivani 2009]; 7-chloro-1-(4-[2-[4-(7-chloro-5-pyrrolidin-1-ylquinolinium-1-yl)phenyl]ethyl]phenyl)-4-pyrrolidin-1-ylquinolinium [Srivani 2009]
Inhibitors (-) in Homo sapiens: choline kinase inhibitor Mn58b [Chua 2009, Gallego-Ortega 2009]; choline kinase inhibitor TCD828 [Chua 2009]; V-11-023907 [Hudson 2013]; 1-(4-[4-[(6-amino-3H-purin-3-yl)methyl]phenethyl]benzyl)-4-pyrrolidinopyridinium bromide (0.1% inhibition at 0.01 mM, 24.8% inhibition at 0.05 mM) [Rubio-Ruiz 2012]; 1-(4-[4-[(6-amino-3H-purin-3-yl)methyl]phenyl]benzyl)-4-(dimethylamino)pyridinium bromide (62.3% inhibition at 0.01 mM, 71.4% inhibition at 0.05 mM) [Rubio-Ruiz 2012]; 1-(4-[4-[(6-amino-9H-purin-9-yl)methyl]phenethyl]benzyl)-4-(dimethylamino)pyridinium bromide (38.6% inhibition at 0.01 mM, 81% inhibition at 0.05 mM) [Rubio-Ruiz 2012]; 1-(4-[4-[(6-amino-9H-purin-9-yl)methyl]phenethyl]benzyl)-4-pyrrolidinopyridinium bromide (28.6% inhibition at 0.01 mM, 46.9% inhibition at 0.05 mM) [Rubio-Ruiz 2012]; 1-(4-[4-[(6-amino-9H-purin-9-yl)methyl]phenyl]benzyl)-4-(dimethylamino)pyridinium bromide (37.6% inhibition at 0.01 mM, 51% inhibition at 0.05 mM) [Rubio-Ruiz 2012]; 1-(4-[4-[(6-amino-9H-purin-9-yl)methyl]phenyl]benzyl)-4-pyrrolidinopyridinium bromide (50.2% inhibition at 0.01 mM, 72.8% inhibition at 0.05 mM) [Rubio-Ruiz 2012]; 1-[4-(4-[4-[(6-amino-3H-purin-3-yl)methyl]phenyl]butyl)benzyl]-4-(dimethylamino)pyridinium bromide (61.3% inhibition at 0.01 mM, 68.2% inhibition at 0.05 mM) [Rubio-Ruiz 2012]; 1-[4-(4-[4-[(6-amino-3H-purin-3-yl)methyl]phenyl]butyl)benzyl]-4-pyrrolidinopyridinium bromide (22.6% inhibition at 0.01 mM, 59.9% inhibition at 0.05 mM) [Rubio-Ruiz 2012]; 1-[4-(4-[4-[(6-amino-9H-purin-9-yl)methyl]phenyl]butyl)benzyl]-4-(dimethylamino)pyridinium bromide (66.7% inhibition at 0.01 mM, 89.7% inhibition at 0.05 mM) [Rubio-Ruiz 2012]; 1-[4-(4-[4-[(6-amino-9H-purin-9-yl)methyl]phenyl]butyl)benzyl]-4-pyrrolidinopyridinium bromide (36.9% inhibition at 0.01 mM, 41.9% inhibition at 0.05 mM) [Rubio-Ruiz 2012]; 1-[4-[(6-amino-3H-purin-3-yl)methyl]benzyl]-4-(dimethylamino)pyridinium bromide (25% inhibition at 0.01 mM, 50.2% inhibition at 0.05 mM) [Rubio-Ruiz 2012]; 1-[4-[(6-amino-9H-purin-9-yl)methyl]benzyl]-4-(dimethylamino)pyridinium bromide (46.7% inhibition at 0.01 mM, 54.1% inhibition at 0.05 mM) [Rubio-Ruiz 2012]; 1-[4-[(6-amino-9H-purin-9-yl)methyl]benzyl]-4-pyrrolidinopyridinium bromide (27% inhibition at 0.05 mM) [Rubio-Ruiz 2012]; hemicholinium-3 (competitive inhibitor, the inhibitory effect of hemicholinium-3 is about 500times higher toward the ChoKalpha isoforms than ChoKbeta isoform; competitive inhibitor, the inhibitory effect of hemicholinium-3 is about 500times higher toward the ChoKalpha isoforms than ChoKbeta isoform) [Hong 2010]
Inhibitors (-) in Homo sapiens: 1-(4-(4-[(3-aminophenoxy)methyl]phenethyl)benzyl)-4-(dimethylamino)pyridinium bromide (21.9% inhibition at 0.05 mM) [Schiaffino-Ortega 2013]; 1-(4-[4-[(3-hydroxyphenylamino)methyl]phenethyl]-benzyl)-4-(pyrrolidin-1-yl)pyridinium bromide (13.6% inhibition at 0.05 mM) [Schiaffino-Ortega 2013]; 1-([4'-[(3-aminophenoxy)methyl]biphenyl-4-yl]methyl)-4-(dimethylamino)pyridinium bromide (79.8% inhibition at 0.05 mM) [Schiaffino-Ortega 2013]; 1-([4'-[(3-aminophenoxy)methyl]biphenyl-4-yl]methyl)-4-(pyrrolidin-1-yl)pyridinium bromide (20.8% inhibition at 0.05 mM) [Schiaffino-Ortega 2013]; 1-([4'-[(3-hydroxyphenylamino)methyl]biphenyl-4-yl]-methyl)-4-(pyrrolidin-1-yl)-pyridinium bromide (28.2% inhibition at 0.05 mM) [Schiaffino-Ortega 2013]; 1-[4-(4-[4-[(3-aminophenoxy)methyl]phenyl]butyl)-benzyl]-4-(pyrrolidin-1-yl)pyridinium bromide (21.6% inhibition at 0.05 mM) [Schiaffino-Ortega 2013]; 1-[4-(4-[4-[(3-hydroxyphenylamino)methyl]phenyl]-butyl)benzyl]-4-(pyrrolidin-1-yl)pyridinium bromide (18% inhibition at 0.05 mM) [Schiaffino-Ortega 2013]; 1-[4-[(3-aminophenoxy)methyl]benzyl]-4-(dimethylamino)pyridinium bromide (37.7% inhibition at 0.05 mM) [Schiaffino-Ortega 2013]; 1-[4-[(3-aminophenoxy)methyl]benzyl]-4-(pyrrolidin-1-yl)pyridinium bromide (12.9% inhibition at 0.05 mM) [Schiaffino-Ortega 2013]; 1-[4-[(3-hydroxyphenylamino)methyl]benzyl]-4-(pyrrolidin-1-yl)pyridinium bromide (41.3% inhibition at 0.05 mM) [Schiaffino-Ortega 2013]; 4-(dimethylamino)-1-(4-(3-(4-(((3-hydroxyphenyl)amino)methyl)phenyl)propyl)benzyl)pyridin-1-ium bromide (12.9% inhibition at 0.05 mM) [Schiaffino-Ortega 2013]; 4-(dimethylamino)-1-(4-(4-(((3-hydroxyphenyl)amino)methyl)benzyl)benzyl)pyridin-1-ium bromide (39.5% inhibition at 0.05 mM) [Schiaffino-Ortega 2013]; 4-(dimethylamino)-1-({4-[(3-hydroxyphenylamino)-methyl]biphenyl-4-yl}methyl)pyridinium bromide (66.2% inhibition at 0.05 mM) [Schiaffino-Ortega 2013]; 4-(dimethylamino)-1-[4-[(3-hydroxyphenylamino)-methyl]benzyl]pyridinium bromide (52.4% inhibition at 0.05 mM) [Schiaffino-Ortega 2013]; hemicolinium [Schiaffino-Ortega 2013]; not inhibited by 1-[4-(4-[4-[(3-aminophenoxy)methyl]phenyl]butyl)-benzyl]-4-(dimethylamino)pyridinium bromide [Schiaffino-Ortega 2013]; 4-(4-chloro-N-methylanilino)-1-(4-[4-[(4-dimethylaminopyridinium-1-yl)methyl]phenethyl]benzyl)pyridinium dibromide [Rubio-Ruiz 2014]; 4-(4-chloro-N-methylanilino)-1-(4-[4-[(4-dimethylaminopyridinium-1-yl)methyl]phenyl]benzyl)pyridinium dibromide [Rubio-Ruiz 2014]

References:
[Hosaka 1992] Hosaka, K.; Tanaka, S.; Nikawa, J.; Yamashita, S. Cloning of a human choline kinase cDNA by complementation of the yeast cki mutation (1992), FEBS Lett., 304, 229-232.
[Hernandez-Alcoceba 1999] Hernandez-Alcoceba, R.; Fernandez, F.; Lacal, J.C. In vivo antitumor activity of choline kinase inhibitors: a novel target for anticancer drug discovery (1999), Cancer Res., 59, 3112-3118.
[Ishidate 1997] Ishidate, K. Choline/ethanolamine kinase from mammalian tissues (1997), Biochim. Biophys. Acta, 1348, 70-78.
[Rodriguez-Gonzalez 2003] Rodriguez-Gonzalez, A.; Ramirez de Molina, A.; Benitez-Rajal, J.; Lacal, J.C. Phospholipase D and choline kinase: their role in cancer development and their potential as drug targets (2003), Prog. Cell Cycle Res., 5, 191-201.
[Aoyama 2004] Aoyama, C.; Liao, H.; Ishidate, K. Structure and function of choline kinase isoforms in mammalian cells (2004), Prog. Lipid Res., 43, 266-281.
[Al-Saeedi 2007] Al-Saeedi, F.; Smith, T.; Welch, A. [Methyl-3H]-choline incorporation into MCF-7 cells: correlation with proliferation, choline kinase and phospholipase D assay (2007), Anticancer Res., 27, 901-906.
[Glunde 2005] Glunde, K.; Raman, V.; Mori, N.; Bhujwalla, Z.M. RNA interference-mediated choline kinase suppression in breast cancer cells induces differentiation and reduces proliferation (2005), Cancer Res., 65, 11034-11043.
[Milanese 2006] Milanese, L.; Espinosa, A.; Campos, J.M.; Gallo, M.A.; Entrena, A. Insight into the inhibition of human choline kinase: homology modeling and molecular dynamics simulations (2006), ChemMedChem, 1, 1216-1228.
[Janardhan 2006] Janardhan, S.; Srivani, P.; Sastry, G.N. Choline kinase: an important target for cancer (2006), Curr. Med. Chem., 13, 1169-1186.
[Campos 2006] Campos, J.M.; Sanchez-Martin, R.M.; Conejo-Garcia, A.; Entrena, A.; Gallo, M.A.; Espinosa, A. (Q)SAR studies to design new human choline kinase inhibitors as antiproliferative drugs (2006), Curr. Med. Chem., 13, 1231-1248.
[Conejo-Garcia 2005] Conejo-Garcia, A.; Entrena, A.; Campos, J.M.; Sanchez-Martin, R.M.; Gallo, M.A.; Espinosa, A. Towards a model for the inhibition of choline kinase by a new type of inhibitor (2005), Eur. J. Med. Chem., 40, 315-319.
[Rodriguez-Gonzalez 2005] Rodriguez-Gonzalez, A.; Ramirez de Molina, A.; Banez-Coronel, M.; Megias, D.; Lacal, J.C. Inhibition of choline kinase renders a highly selective cytotoxic effect in tumour cells through a mitochondrial independent mechanism (2005), Int. J. Oncol., 26, 999-1008.
[Malito 2006] Malito, E.; Sekulic, N.; Too, W.C.; Konrad, M.; Lavie, A. Elucidation of human choline kinase crystal structures in complex with the products ADP or phosphocholine (2006), J. Mol. Biol., 364, 136-151.
[Mori 2007] Mori, N.; Glunde, K.; Takagi, T.; Raman, V.; Bhujwalla, Z.M. Choline kinase down-regulation increases the effect of 5-fluorouracil in breast cancer cells (2007), Cancer Res., 67, 11284-11290.
[Glunde 2008] Glunde, K.; Shah, T.; Winnard, P.T.; Raman, V.; Takagi, T.; Vesuna, F.; Artemov, D.; Bhujwalla, Z.M. Hypoxia regulates choline kinase expression through hypoxia-inducible factor-1 alpha signaling in a human prostate cancer model (2008), Cancer Res., 68, 172-180.
[Ramirez de Molina 2008] Ramirez de Molina, A.; Gallego-Ortega, D.; Sarmentero-Estrada, J.; Lagares, D.; Gomez Del Pulgar, T.; Bandres, E.; Garcia-Foncillas, J.; Lacal, J.C. Choline kinase as a link connecting phospholipid metabolism and cell cycle regulation: implications in cancer therapy (2008), Int. J. Biochem. Cell Biol., 40, 1753-1763.
[Ramirez de Molina 2007] Ramirez de Molina, A.; Sarmentero-Estrada, J.; Belda-Iniesta, C.; Taron, M.; Ramirez de Molina, V.; Cejas, P.; Skrzypski, M.; Gallego-Ortega, D.; de Castro, J.; Casado, E.; Garcia-Cabezas, M.A.; Sanchez, J.J.; Nistal, M.; Rosell, R.; Gonzalez-Baron, M.; Lacal, J.C. Expression of choline kinase alpha to predict outcome in patients with early-stage non-small-cell lung cancer: a retrospective study (2007), Lancet Oncol., 8, 889-897.
[Srivani 2009] Srivani, P.; Sastry, G.N. Potential choline kinase inhibitors: a molecular modeling study of bis-quinolinium compounds (2009), J. Mol. Graph. Model., 27, 676-688.
[Ross 2008] Ross, J.; Najjar, A.M.; Sankaranarayanapillai, M.; Tong, W.P.; Kaluarachchi, K.; Ronen, S.M. Fatty acid synthase inhibition results in a magnetic resonance-detectable drop in phosphocholine (2008), Mol. Cancer Ther., 7, 2556-2565.
[Chua 2009] Chua, B.T.; Gallego-Ortega, D.; Ramirez de Molina, A.; Ullrich, A.; Lacal, J.C.; Downward, J. Regulation of Akt(ser473)phosphorylation by Choline kinase in breast carcinoma cells (2009), Mol. Cancer, 8, 131.
[Nimmagadda 2009] Nimmagadda, S.; Glunde, K.; Pomper, M.G.; Bhujwalla, Z.M. Pharmacodynamic markers for choline kinase down-regulation in breast cancer cells (2009), Neoplasia, 11, 477-484.
[Yalcin 2009] Yalcin, A.; Clem, B.; Makoni, S.; Clem, A.; Nelson, K.; Thornburg, J.; Siow, D.; Lane, A.N.; Brock, S.E.; Goswami, U.; Eaton, J.W.; Telang, S.; Chesney, J. Selective inhibition of choline kinase simultaneously attenuates MAPK and PI3K/AKT signaling (2009), Oncogene, 29, 139-149.
[Gallego-Ortega 2009] Gallego-Ortega, D.; Ramirez de Molina, A.; Ramos, M.A.; Valdes-Mora, F.; Barderas, M.G.; Sarmentero-Estrada, J.; Lacal, J.C. Differential role of human choline kinase alpha and beta enzymes in lipid metabolism: implications in cancer onset and treatment (2009), PLoS ONE, 4, e7819.
[Hudson 2013] Hudson, C.S.; Knegtel, R.M.; Brown, K.; Charlton, P.A.; Pollard, J.R. Kinetic and mechanistic characterisation of choline kinase-alpha (2013), Biochim. Biophys. Acta, 1834, 1107-1116.
[Rubio-Ruiz 2012] Rubio-Ruiz, B.; Conejo-Garcia, A.; Rios-Marco, P.; Carrasco-Jimenez, M.P.; Segovia, J.; Marco, C.; Gallo, M.A.; Espinosa, A.; Entrena, A. Design, synthesis, theoretical calculations and biological evaluation of new non-symmetrical choline kinase inhibitors (2012), Eur. J. Med. Chem., 50, 154-162.
[Gruber 2012] Gruber, J.; See Too, W.C.; Wong, M.T.; Lavie, A.; McSorley, T.; Konrad, M. Balance of human choline kinase isoforms is critical for cell cycle regulation: implications for the development of choline kinase-targeted cancer therapy (2012), FEBS J., 279, 1915-1928.
[Hong 2010] Hong, B.S.; Allali-Hassani, A.; Tempel, W.; Finerty, P.J.; Mackenzie, F.; Dimov, S.; Vedadi, M.; Park, H.W. Crystal structures of human choline kinase isoforms in complex with hemicholinium-3: single amino acid near the active site influences inhibitor sensitivity (2010), J. Biol. Chem., 285, 16330-16340.
[Bansal 2012] Bansal, A.; Harris, R.A.; DeGrado, T.R. Choline phosphorylation and regulation of transcription of choline kinase alpha in hypoxia (2012), J. Lipid Res., 53, 149-157.
[Miyake 2012] Miyake, T.; Parsons, S.J. Functional interactions between choline kinase alpha, epidermal growth factor receptor and c-Src in breast cancer cell proliferation (2012), Oncogene, 31, 1431-1441.
[Li 2014] Li, Z.; Wu, G.; van der Veen, J.N.; Hermansson, M.; Vance, D.E. Phosphatidylcholine metabolism and choline kinase in human osteoblasts (2014), Biochim. Biophys. Acta, 1841, 859-867.
[Schiaffino-Ortega 2013] Schiaffino-Ortega, S.; Lopez-Cara, L.C.; Rios-Marco, P.; Carrasco-Jimenez, M.P.; Gallo, M.A.; Espinosa, A.; Marco, C.; Entrena, A. New non-symmetrical choline kinase inhibitors (2013), Bioorg. Med. Chem., 21, 7146-7154.
[Rubio-Ruiz 2014] Rubio-Ruiz, B.; Figuerola-Conchas, A.; Ramos-Torrecillas, J.; Capitan-Canadas, F.; Rios-Marco, P.; Carrasco, M.P.; Gallo, M.A.; Espinosa, A.; Marco, C.; Ruiz, C.; Entrena, A.; Hurtado-Guerrero, R.; Conejo-Garcia, A. Discovery of a new binding site on human choline kinase alpha1: design, synthesis, crystallographic studies, and biological evaluation of asymmetrical bispyridinium derivatives (2014), J. Med. Chem., 57, 507-515.
[Zech 2016a] Zech, S.G.; Kohlmann, A.; Zhou, T.; Li, F.; Squillace, R.M.; Parillon, L.E.; Greenfield, M.T.; Miller, D.P.; Qi, J.; Thomas, R.M.; Wang, Y.; Xu, Y.; Miret, J.J.; Shakespeare, W.C.; Zhu, X.; Dalgarno, D.C. Novel small molecule inhibitors of choline kinase identified by fragment-based drug discovery (2016), J. Med. Chem., 59, 671-686.
[Trousil 2013] Trousil, S.; Carroll, L.; Kalusa, A.; Aberg, O.; Kaliszczak, M.; Aboagye, E.O. Design of symmetrical and nonsymmetrical N,N-dimethylaminopyridine derivatives as highly potent choline kinase alpha inhibitors (2013), MedChemComm, 2013, 693-696.
[Mori 2013] Mori, N.; Gadiya, M.; Wildes, F.; Krishnamachary, B.; Glunde, K.; Bhujwalla, Z.M. Characterization of choline kinase in human endothelial cells (2013), NMR Biomed., 26, 1501-1507.
[Chang 2016] Chang, C.C.; Few, L.L.; Konrad, M.; See Too, W.C. Phosphorylation of human choline kinase beta by protein kinase A: its impact on activity and inhibition (2016), PLoS ONE, 11, e0154702.
[Schiaffino-Ortega 2016] Schiaffino-Ortega, S.; Baglioni, E.; Mariotto, E.; Bortolozzi, R.; Serran-Aguilera, L.; Rios-Marco, P.; Carrasco-Jimenez, M.P.; Gallo, M.A.; Hurtado-Guerrero, R.; Marco, C.; Basso, G.; Viola, G.; Entrena, A.; Lopez-Cara, L.C. Design, synthesis, crystallization and biological evaluation of new symmetrical biscationic compounds as selective inhibitors of human choline kinase alpha1 (ChoKalpha1) (2016), Sci. Rep., 6, 23793.
[Kall 2018] Kall, S.L.; Delikatny, E.J.; Lavie, A. Identification of a unique inhibitor-binding site on choline kinase alpha (2018), Biochemistry, 57, 1316-1325 .
[Zech 2016b] Zech, S.; Kohlmann, A.; Zhou, T.; Li, F.; Squillace, R.; Parillon, L.; Greenfield, M.; Miller, D.; Qi, J.; Thomas, R.; Wang, Y.; Xu, Y.; Miret, J.; Shakespeare, W.; Zhu, X.; Dalgarno, D. Novel small molecule inhibitors of choline kinase identified by fragment-based drug discovery (2016), J. Med. Chem., 59, 671-686 .
[Rubio-Ruiz 2017] Rubio-Ruiz, B.; Rixados-Marco, P.; Carrasco-Jimenez, M.; Espinosa, A.; Hurtado-Guerrero, R.; Marco, C.; Conejo-Garcixada, A.; Entrena, A. Choline kinase inhibition and docking studies of a series of 6-(benzylthio)-9H-purin-9-yl-pyridinium derivatives (2017), Med. Chem. Res., 26, 2809-2815 .
[Kall 2019] Kall, S.L.; Whitlatch, K.; Smithgall, T.E.; Lavie, A. Molecular basis for the interaction between human choline kinase alpha and the SH3 domain of the c-Src tyrosine kinase (2019), Sci. Rep., 9, 17121 .